Glycan: (FucNAc4N)1 (GalA)1
KEGG glycan G08971

Properties:
* Mass: 380.4
* Composition: (FucNAc4N)1 (GalA)1

Cross-references:
* CCSD
* GlyTouCan: G28415BN
* JCGGDB: JCGG-STR014385
